HDAC9 (histone deacetylase 9) (part 2 of 2)
Homo sapiens, CollecTRI2

Regulator class: transcription cofactor
Content: signed links from curated resources and from text mining of abstracts (ExTRI2); counts in brackets are statements of an increase or a decrease

Repressed targets, continued:
- PSTPIP2: ExTRI2; PMID 33311489
- BMP7: ExTRI2 (0 up, 2 down); PMID 29072686, 34082508
- MVP: ExTRI2 (0 up, 4 down); PMID 15047174, 15093136
- CCNG2: ExTRI2; PMID 20697349
- MAPK8IP1: ExTRI2 (0 up, 2 down); PMID 28886967
- PPP3CA: ExTRI2 (6 up, 2 down); PMID 21945803, 35159343, 27699258
- SIRT1: ExTRI2 (1 up, 1 down); PMID 30887246, 30252536
- SSTR2: ExTRI2; PMID 31163616, 37907154
- CSF2: ExTRI2; PMID 12871851
- BAX: ExTRI2 (1 up, 4 down); PMID 26930713, 21818379, 17555985, 26540192, 30521787, 31120744, 16280330, 22114073 and 1 more
- SPARCL1: ExTRI2; PMID 26294211
- UGT1A6: ExTRI2; PMID 36000181
- SOX12: ExTRI2; PMID 35673580
- ERRFI1: ExTRI2 (0 up, 2 down); PMID 22701735, 28516379
- KMT2A: ExTRI2 (1 up, 2 down); PMID 18676843, 22015773, 15774615
- IGFBP2: ExTRI2; PMID 26107517
- CFTR: ExTRI2 (1 up, 1 down); PMID 17848139, 22422629
- CTNNB1: ExTRI2 (1 up, 1 down); PMID 25185156, 30004423, 30833716
- SMPD3: ExTRI2; PMID 27013100
- TG: ExTRI2; PMID 14976143
- L1CAM: ExTRI2; PMID 23530769
- MMP9: ExTRI2 (5 up, 4 down); PMID 20559690, 24429678, 12649266, 33480300, 26473836, 33815588, 22291969, 21193210 and 1 more
- TUBB3: ExTRI2; PMID 19122647
- CXCL8: ExTRI2 (5 up, 14 down); PMID 30366000, 11564889, 28167529, 23051921, 16306601, 18669446, 12649266, 29050320 and 5 more
- PLAGL1: ExTRI2; PMID 21546906
- WIF1: ExTRI2 (0 up, 2 down); PMID 25571841
- MIR375: ExTRI2; PMID 25666256
- HNF4A: ExTRI2 (1 up, 1 down); PMID 23307400, 12205093
- TGFBR2: ExTRI2 (2 up, 11 down); PMID 12750289, 11744689, 16163707, 15647279, 16998876, 20414468, 22028617
- MEF2C: ExTRI2 (0 up, 5 down); PMID 35789099, 15546868, 17038545, 25681462, 33359123, 32485181
- PDPN: ExTRI2; PMID 22840788
- LHCGR: ExTRI2 (1 up, 3 down); PMID 16135786, 18372343
- ALDH1A2: ExTRI2; PMID 30815722
- POU5F1: ExTRI2 (1 up, 1 down); PMID 22860916, 25826722
- ALPP: ExTRI2 (0 up, 2 down); PMID 23518467
- RARB: ExTRI2 (1 up, 2 down); PMID 17237267, 10734315, 30252536
- SPARC: ExTRI2; PMID 38106051, 28315487
- CYP46A1: ExTRI2 (1 up, 1 down); PMID 20930312, 22693257
- TAL1: ExTRI2; PMID 33187090
- ATP2A3: ExTRI2; PMID 29385061, 31173924
- TNF: ExTRI2 (4 up, 4 down); PMID 14976218, 27100479, 16260608, 33014144, 34752597, 36077149, 15026552, 36831656 and 1 more
- SMN1: ExTRI2 (1 up, 2 down); PMID 15772088, 21925145, 32056234
- BIRC3: ExTRI2; PMID 28363998
- SEMA3A: ExTRI2; PMID 37247909
- NEUROD1: ExTRI2 (1 up, 1 down); PMID 33584204, 17216146
- HEPHL1: ExTRI2 (0 up, 2 down); PMID 11991990, 12239305
- DPP4 (dipeptidyl peptidase 4): ExTRI2; PMID 10430615
- DCTN6: ExTRI2 (0 up, 3 down); PMID 24958469, 17158768, 19997957, 12769690
- CACNA1G: ExTRI2; PMID 29876485
- NPPB: ExTRI2 (0 up, 2 down); PMID 32951004, 17011572
- MMP11: ExTRI2; PMID 22227581
- UVRAG: ExTRI2; PMID 29277783
- MYL2: ExTRI2; PMID 19604314
- HES1: ExTRI2 (1 up, 2 down); PMID 38125020, 29511449, 37071208
- MYBL2: ExTRI2; PMID 14506250
- APOE: ExTRI2 (0 up, 2 down); PMID 29579087
- RHOB: ExTRI2 (0 up, 3 down); PMID 13679859, 15171258, 18047684, 24223801, 26206775
- BAK1: ExTRI2; PMID 20950428
- CBR1: ExTRI2 (0 up, 5 down); PMID 19010907, 16844092, 22121107
- CDKN2C: ExTRI2; PMID 15358560
- BCL6 (BCL6 transcription repressor): ExTRI2 (1 up, 1 down); PMID 21708950, 30323893, 27799148
- KISS1: ExTRI2; PMID 25600908
- NEFL: ExTRI2; PMID 29307599
- RPS6KB2 (ribosomal protein S6 kinase B2): ExTRI2; PMID 19961954
- SLC6A3: ExTRI2; PMID 25963949
- IGF1R: ExTRI2; PMID 17600529
- DIRAS3: ExTRI2, TRRUST (0 up, 4 down); PMID 16158053, 17230502
- MEF2A: ExTRI2, TRRUST (0 up, 12 down); PMID 12242305, 15194749, 29980597, 10825153, 11022042, 35935618, 34290714, 12619878 and 2 more
- CYP1A2: ExTRI2; PMID 27093553
- GJB2: ExTRI2; PMID 18358644
- F11R: ExTRI2 (1 up, 1 down); PMID 28812060, 33649777
- ABCA1 (ATP binding cassette subfamily A member 1): ExTRI2; PMID 25035344, 27343431
- TGFB2: ExTRI2 (1 up, 1 down); PMID 35789099, 12706107
- WNT5A: ExTRI2 (0 up, 4 down); PMID 22522911, 17428794
- MICA: ExTRI2 (2 up, 2 down); PMID 18056367, 21857986, 29308322, 17625602
- CXCL12: ExTRI2; PMID 28418886
- LIFR: ExTRI2 (0 up, 7 down); PMID 27622335, 34934614
- NOTCH1: ExTRI2 (0 up, 3 down); PMID 27261467, 19190121, 30004423
- ACE: ExTRI2; PMID 30518985
- GDF5: ExTRI2 (1 up, 1 down); PMID 26483211
- NCR3LG1: ExTRI2; PMID 34236140
- EPAS1: ExTRI2; PMID 28222071
- TAGLN: ExTRI2; PMID 16876108
- ALOX5 (arachidonate 5-lipoxygenase): ExTRI2; PMID 21883892
- ERG: ExTRI2 (1 up, 1 down); PMID 35789099, 18798265, 21519790
- AR: ExTRI2 (1 up, 4 down); PMID 27216188, 14981544, 23583193, 20812024, 17970072, 26622323, 18497991, 15350180 and 1 more
- SLC6A2: ExTRI2; PMID 21421857
- IGF2: ExTRI2 (1 up, 3 down); PMID 27086926, 27582487, 12234381
- FBP1: ExTRI2 (1 up, 2 down); PMID 28262837
- VTCN1: ExTRI2; PMID 32934224
- MIR31: ExTRI2; PMID 25737447
- NOX4: ExTRI2 (2 up, 2 down); PMID 22791246, 28574838
- XIAP: ExTRI2 (0 up, 3 down); PMID 21278889, 29581832, 23900601
- ERBB2: ExTRI2 (1 up, 4 down); PMID 12477051, 15867240, 32039017, 24092810, 18644987, 21082217
- ABCG2: ExTRI2 (0 up, 2 down); PMID 18234970, 32193359
- PGP: ExTRI2 (2 up, 1 down); PMID 25395162, 16894351, 32555444
- NFKB1: TRRUST; PMID 15964798
- SLC22A2: ExTRI2; PMID 32206108
- FOXO3: ExTRI2; PMID 33969806
- BAIAP2 (BAR/IMD domain containing adaptor protein 2): ExTRI2; PMID 31711240
- RAPGEF3: ExTRI2 (0 up, 2 down); PMID 31255721
- TNFSF10: ExTRI2 (0 up, 4 down); PMID 18701496, 15619633, 27612013, 23247046
- NRIP1: ExTRI2; PMID 11006275
- FGF1: ExTRI2 (0 up, 2 down); PMID 23647222
- ATG5: ExTRI2 (0 up, 2 down); PMID 32087368
- ANGPTL4: ExTRI2; PMID 31428774
- PLAT: ExTRI2 (2 up, 4 down); PMID 25295869, 26966581, 23229086, 21282301, 22363677, 12234381
- CIITA: ExTRI2; PMID 26758422
- TNFSF9: ExTRI2; PMID 28074529
- KDM4B: ExTRI2 (1 up, 1 down); PMID 22388778, 15927959
- SPP1: ExTRI2 (2 up, 2 down); PMID 16728531, 31832019, 26592666, 23564418, 32858177, 22422937
- MCAM: ExTRI2; PMID 38100998
- CTSL: ExTRI2; PMID 26453454
- PARP1: ExTRI2 (1 up, 1 down); PMID 30414852, 28842672
- GJA1: ExTRI2 (2 up, 5 down); PMID 27220952, 16652385, 17487363, 30081552, 17555745, 31531023
- DUSP1: ExTRI2; PMID 25593344
- CCR7: ExTRI2 (0 up, 2 down); PMID 30107147
- IL11: ExTRI2 (1 up, 1 down); PMID 33042272
- ABCA13: ExTRI2; PMID 25035344
- ABCC1: ExTRI2; PMID 31289473
- CSNK2A2: ExTRI2; PMID 21254166
- FASLG: ExTRI2; PMID 35276694
- CDKN2D: ExTRI2 (0 up, 4 down); PMID 15358560, 15107822, 21432144, 21432092
- NANOG: ExTRI2 (4 up, 1 down); PMID 19139101, 23564418, 31151327
- HLA-A: ExTRI2; PMID 31951027
- EIF2AK2: ExTRI2; PMID 21076179
- HPSE: ExTRI2; PMID 34857011
- NKX2-2: ExTRI2; PMID 18414662
- ULK1: ExTRI2; PMID 22894919
- ATP2B4: ExTRI2; PMID 30352569
- CTSG: ExTRI2; PMID 17786175
- CITED2: ExTRI2, TRRUST (0 up, 3 down); PMID 18054336, 22465428
- GATA1: ExTRI2 (2 up, 1 down); PMID 17628529
- IDO1 (indoleamine 2,3-dioxygenase 1): ExTRI2 (2 up, 3 down); PMID 31951027, 19414739, 30619249, 23681283
- VDR: ExTRI2 (1 up, 1 down); PMID 26347716, 19819974, 26210663
- MAP2K7: ExTRI2 (1 up, 1 down); PMID 26734995, 9625467, 31142371
- KDM6B: ExTRI2; PMID 20049504
- NPEPPS: ExTRI2; PMID 26185616
- PGR (progesterone receptor): ExTRI2 (0 up, 2 down); PMID 28516379, 33766814
- ALPI (alkaline phosphatase, intestinal): ExTRI2 (0 up, 2 down); PMID 11983830, 17233117
- ERBB4: ExTRI2; PMID 28851073
- CCND2: ExTRI2; PMID 19379567
- ID1: ExTRI2; PMID 18211287
- CCL20: ExTRI2; PMID 29434590
- MICB: ExTRI2 (1 up, 2 down); PMID 21857986, 28550492, 17625602
- SFTA3: ExTRI2; PMID 24902838
- HBB: ExTRI2 (0 up, 2 down); PMID 24594363, 17666592
- MIR126: ExTRI2 (2 up, 2 down); PMID 23201405
- GATA4: ExTRI2 (0 up, 2 down); PMID 17038545, 18332107
- STC1: ExTRI2; PMID 21465530, 18652825
- AQP3: ExTRI2 (0 up, 2 down); PMID 28526298
- PRDM10: ExTRI2; PMID 32295913
- LMX1A: ExTRI2; PMID 20643196
- MIR200B: ExTRI2; PMID 24830600
- TUBA1B: ExTRI2; PMID 33035922, 33668008
- COL1A1: ExTRI2 (1 up, 1 down); PMID 19700647, 26935598
- PLAU: ExTRI2 (1 up, 5 down); PMID 20559690, 17923479
- ANXA1: ExTRI2; PMID 17464329
- DNAJB1: ExTRI2; PMID 32561529
- CSF2RA: ExTRI2; PMID 21518930
- TXNIP: ExTRI2 (0 up, 3 down); PMID 25812606, 32322466, 29813102, 27989964, 23172669
- KRT20: ExTRI2 (0 up, 2 down); PMID 26165233, 28445158
- NTRK2 (neurotrophic receptor tyrosine kinase 2): ExTRI2 (0 up, 3 down); PMID 31308194, 34360553
- HLA-C: ExTRI2 (0 up, 2 down); PMID 23880963, 25054063
- GPX4: ExTRI2 (1 up, 2 down); PMID 37324938
- HBG1 (hemoglobin subunit gamma 1): ExTRI2 (5 up, 7 down); PMID 21078662, 12920038, 16171558, 12644016, 17666592
- ARID1A: ExTRI2 (0 up, 2 down); PMID 34376780, 36775477
- LCLAT1: ExTRI2; PMID 26604221
- PROX1: ExTRI2; PMID 38206773
- GDE1: ExTRI2 (0 up, 3 down); PMID 22096249, 32524326
- TMPRSS11D: ExTRI2; PMID 28431939
- IFNA1: ExTRI2; PMID 37071208
- SLC5A5: ExTRI2 (0 up, 6 down); PMID 22359623, 26751190, 26777440, 33102692, 14976143, 11443220, 15919754
- ALAS1: ExTRI2; PMID 31649844
- TP53BP1: ExTRI2; PMID 23377543
- DNER: ExTRI2; PMID 19544453
- GDNF: ExTRI2 (0 up, 3 down); PMID 18611290
- CDKN1B: ExTRI2 (0 up, 4 down); PMID 24346863, 11521189, 20652617, 12769690, 29079711
- FOXO1: ExTRI2 (1 up, 1 down); PMID 29113202, 25157276, 29749437, 28733598
- HAMP: ExTRI2 (0 up, 3 down); PMID 18671304
- PLK4: ExTRI2 (0 up, 2 down); PMID 15967108
- PMAIP1: ExTRI2 (0 up, 5 down); PMID 29210065, 14695212, 15846102, 36331521, 35370290
- CREB1: ExTRI2 (1 up, 6 down); PMID 37688590, 28733598, 12567184, 10669737
- FOXM1: ExTRI2; PMID 37445993, 31225930
- PAG1: ExTRI2 (0 up, 3 down); PMID 21388951
- NR5A1 (nuclear receptor subfamily 5 group A member 1): ExTRI2; PMID 12782406
- RELB: ExTRI2; PMID 21102427
- MIR1295A: ExTRI2; PMID 35578240
- ARG2: ExTRI2; PMID 24833798
- NEDD9: ExTRI2 (1 up, 1 down); PMID 36604412
- PTTG1: ExTRI2 (1 up, 1 down); PMID 19006077, 19539243
- TPO: ExTRI2; PMID 14976143
- ULBP1 (UL16 binding protein 1): ExTRI2; PMID 27874833
- CXADRP1: ExTRI2 (0 up, 3 down); PMID 17892546, 16456549
- ABCG1: ExTRI2 (0 up, 2 down); PMID 32410704, 25035344
- BIRC2: ExTRI2; PMID 12813458, 36260688
- DKK1: ExTRI2 (0 up, 2 down); PMID 21317455, 17329407
- HSPA6: ExTRI2; PMID 32561529
- CD274: ExTRI2 (9 up, 13 down); PMID 35116547, 30377559, 32591993, 32373519, 36476897, 31907020, 34064441, 35370198 and 11 more
- GRN: ExTRI2 (1 up, 3 down); PMID 31330099, 28712747
- PTGS1: ExTRI2 (0 up, 2 down); PMID 11877441
- HDAC3: ExTRI2 (1 up, 1 down); PMID 34604061, 37937774, 24933366, 33052636
- ROR2: ExTRI2; PMID 34944663
- CDKN1A: ExTRI2 (24 up, 70 down); PMID 12782595, 26930713, 18381445, 23658227, 14529481, 18541724, 24114842, 14521905 and 86 more
- CD48: ExTRI2; PMID 24449212
- FOXO4: ExTRI2; PMID 33969806
- HMOX1: ExTRI2; PMID 20385560
- GADD45A: ExTRI2 (0 up, 5 down); PMID 21432092, 20164679, 14586402, 20190809, 20385560
- EN1: ExTRI2; PMID 20643196
- MAPK14: ExTRI2; PMID 34935488, 17929017
- IL6: ExTRI2 (5 up, 7 down); PMID 28194150, 34831450, 30515817, 22422937, 23443790, 23853092, 19907005, 34752597 and 3 more
- CDK6: ExTRI2; PMID 24958469
- BDNF: ExTRI2 (1 up, 8 down); PMID 25972179, 18611290, 31924611, 32374084, 34151764, 25982413, 17392473
- SLC16A1: ExTRI2; PMID 17786924
- VCAM1: ExTRI2 (1 up, 1 down); PMID 33898431, 19281832
- KLF14: ExTRI2; PMID 32847849, 33509937
- SERPINB5: ExTRI2 (0 up, 2 down); PMID 18247378, 15063388, 26540192, 24607789
- MS4A1: ExTRI2 (0 up, 2 down); PMID 31907371, 19769942
- ALAS2: ExTRI2; PMID 16904069
- DHCR24: ExTRI2; PMID 20568014
- CD9: ExTRI2 (2 up, 1 down); PMID 27572323, 24747564
- IL17A (interleukin 17A): ExTRI2; PMID 31904179, 21746882
- RRM2: ExTRI2; PMID 31225930
- HSPA5: ExTRI2, TRRUST (1 up, 8 down); PMID 19417144, 17566732, 20072656, 24622883, 20145244
- TERT: ExTRI2 (4 up, 3 down); PMID 26505494, 11807787, 12151407, 11855854, 15791453, 15273406
- IL5: ExTRI2 (0 up, 3 down); PMID 17270283, 18172012
- CDKN3: ExTRI2 (1 up, 1 down); PMID 22908849, 17999998
- SMN2: ExTRI2 (1 up, 4 down); PMID 21925145, 22291761, 27251006, 16724231, 18345520, 18971205, 31811660, 32056234
- VIM: ExTRI2 (1 up, 2 down); PMID 34906623, 17663720, 31531023
- NAT1: ExTRI2 (0 up, 2 down); PMID 35153780
- NPPA (natriuretic peptide A): ExTRI2 (0 up, 3 down); PMID 11238943, 33869215, 17011572
- BMF: ExTRI2 (0 up, 3 down); PMID 15947789, 36343387, 16830229
- MYD88: ExTRI2 (1 up, 1 down); PMID 28352655
- HTRA1: ExTRI2 (0 up, 2 down); PMID 32878625
- CYP1A1: ExTRI2 (1 up, 4 down); PMID 36399157, 27830268, 35895845, 32730838, 30963442, 18358644, 19158084
- SNAP25: ExTRI2; PMID 35384385
- PVR: ExTRI2 (0 up, 2 down); PMID 22169283
- CEBPD: ExTRI2 (1 up, 1 down); PMID 33809617, 31136571
- GZMB: ExTRI2; PMID 30072989
- UCP1: ExTRI2; PMID 37640195
- PRDM1: ExTRI2 (0 up, 2 down); PMID 31896754, 30348636
- ST8SIA1: ExTRI2; PMID 30670592
- OAZ1: ExTRI2; PMID 31127087
- IL3: ExTRI2 (0 up, 2 down); PMID 15735013, 17389244
- MIR873: ExTRI2; PMID 32711380
- CAMP: ExTRI2 (0 up, 3 down); PMID 15261456
- BCL2L1: ExTRI2 (5 up, 6 down); PMID 12649266, 16951239, 26915294, 33910332, 32606937, 29752686, 21773733, 18541724 and 3 more
- AURKA: ExTRI2; PMID 30679932
- KLF4: ExTRI2 (1 up, 2 down); PMID 20959362, 23926105, 24789055
- SLC2A4 (solute carrier family 2 member 4): ExTRI2 (1 up, 1 down); PMID 21047791, 22496345
- BTG3: ExTRI2; PMID 17216146
- BNIP3: ExTRI2; PMID 25446377
- ESR1: ExTRI2, TRRUST (7 up, 8 down); PMID 19185986, 30050079, 23402757, 16158045, 31099456, 32039017, 20946668, 35968335 and 6 more
- KDM1A: ExTRI2 (1 up, 2 down); PMID 20959362, 22468166, 27977115
- PDGFB: ExTRI2; PMID 35789099
- ALOX15 (arachidonate 15-lipoxygenase): ExTRI2; PMID 29235036
- LGALS9 (galectin 9): ExTRI2 (1 up, 1 down); PMID 31907020, 22027828
- MIR199B: ExTRI2 (0 up, 2 down); PMID 26848406
- MIR204: ExTRI2; PMID 30944042
- ATG7: ExTRI2; PMID 32620134, 31320610
- SKP1: ExTRI2; PMID 17709382
- CLGN: ExTRI2; PMID 16264275
- PPARGC1A (PPARG coactivator 1 alpha): ExTRI2 (1 up, 3 down); PMID 31527052, 25681462, 27086851, 28733598, 37640195
- PHLDA1: ExTRI2 (0 up, 2 down); PMID 37047202
- NR4A3: ExTRI2 (1 up, 4 down); PMID 25451221, 23247046
- PDCD1: ExTRI2; PMID 35140716
- TOP2A: ExTRI2 (1 up, 1 down); PMID 37457661, 27058040, 21254166
- IGFBP1: ExTRI2, TRRUST (0 up, 2 down); PMID 12609987
- GPNMB: ExTRI2 (0 up, 3 down); PMID 31315839
- CYP1B1: ExTRI2 (1 up, 1 down); PMID 32730838, 19158084
- USP17L9P: ExTRI2 (1 up, 1 down); PMID 26378038
- JUN: ExTRI2 (5 up, 6 down); PMID 15994313, 16611996, 20590529, 29307599, 12903123, 27556516, 30004423
- APP: ExTRI2, TRRUST; PMID 20145244, 30887246
- LRPAP1: ExTRI2 (1 up, 1 down); PMID 21367844
- PEBP1: ExTRI2 (0 up, 2 down); PMID 23135610
- LAMP1: ExTRI2; PMID 30072989
- NRAS: ExTRI2; PMID 29219657
- TGM2: ExTRI2; PMID 22459762
- NCF2: ExTRI2; PMID 22286811
- RAE1: ExTRI2 (1 up, 1 down); PMID 27874833, 37353594
- RC3H1: ExTRI2 (0 up, 2 down); PMID 21708950
- PLA2G4A: ExTRI2 (1 up, 2 down); PMID 27319010, 26162318
- SLC6A4: ExTRI2 (2 up, 1 down); PMID 23195070, 26024595
- CLU: ExTRI2 (0 up, 3 down); PMID 20307625, 17420006
- TIMP3: ExTRI2 (0 up, 4 down); PMID 30715128, 22291969, 23023649
- MAP1LC3A: ExTRI2 (0 up, 3 down); PMID 32087368, 31320610
- DACH2: ExTRI2; PMID 17075071
- SMARCA2 (SWI/SNF related BAF chromatin remodeling complex subunit ATPase 2): ExTRI2 (3 up, 8 down); PMID 32067803, 23524580, 24913006, 16007216, 27188282, 17546055, 14657023, 27827316
- GFAP: ExTRI2 (1 up, 1 down); PMID 30031609, 25128567
- RECK: ExTRI2 (0 up, 9 down); PMID 20442303, 28134767, 26083726, 12810630, 15093608
- GSN: ExTRI2 (0 up, 4 down); PMID 17334228, 34151764, 18525239, 11085529, 15846074
- TGFBR3: ExTRI2; PMID 37487438
- NGFR: ExTRI2 (1 up, 4 down); PMID 35409209, 32712736, 34360553
- INS: ExTRI2 (0 up, 2 down); PMID 25496032, 34204116, 34071497
- CD86: ExTRI2 (1 up, 2 down); PMID 12603604, 25793534
- MCL1: ExTRI2 (2 up, 4 down); PMID 20164679, 21773733, 25636517, 24234443, 28465444, 22096249
- UTRN: ExTRI2; PMID 24604079
- PPA1: ExTRI2; PMID 25923237
- FLT3: ExTRI2; PMID 34944663
- MIR182: ExTRI2 (0 up, 4 down); PMID 26858310
- TXN: ExTRI2 (0 up, 2 down); PMID 34356388, 15738652
- AHRR: ExTRI2; PMID 35533897
- STAT4: ExTRI2; PMID 25486484
- GLB1: ExTRI2; PMID 16250917
- IL22: ExTRI2; PMID 32901017
- IER3: ExTRI2; PMID 27736946

Targets with no sign in the literature, given a negative sign by the database's default rules (75):
- A2ML1 (alpha-2-macroglobulin like 1): ExTRI2; PMID 36766715
- ACAN (aggrecan): ExTRI2; PMID 19107653
- ADO (2-aminoethanethiol dioxygenase): ExTRI2; PMID 26162280
- AREG (amphiregulin): ExTRI2; PMID 22505606
- BRAF (B-Raf proto-oncogene, serine/threonine kinase): ExTRI2; PMID 37298104
- CASP9 (caspase 9): ExTRI2; PMID 15809727
- CBX2 (chromobox 2): ExTRI2; PMID 29467492
- CCNB1 (cyclin B1): ExTRI2; PMID 14627709, 14521905, 16160080
- CD83 (CD83 molecule): ExTRI2; PMID 36766715
- COL2A1 (collagen type II alpha 1 chain): ExTRI2; PMID 38093179
- CPPED1 (calcineurin like phosphoesterase domain containing 1): ExTRI2; PMID 26162280
- CTBP2 (C-terminal binding protein 2): ExTRI2; PMID 22945647
- CYP2C9 (cytochrome P450 family 2 subfamily C member 9): ExTRI2; PMID 33515198
- DAPK1 (death associated protein kinase 1): ExTRI2; PMID 24394434
- DLK1 (delta like non-canonical Notch ligand 1): ExTRI2; PMID 27531147
- DNTTIP1 (deoxynucleotidyltransferase terminal interacting protein 1): ExTRI2; PMID 29855544
- FGF8 (fibroblast growth factor 8): ExTRI2; PMID 16683270
- GCM1 (GCM transcription factor 1): ExTRI2; PMID 16528103
- GRIN2A (glutamate ionotropic receptor NMDA type subunit 2A): ExTRI2; PMID 34703011
- GRIN2B (glutamate ionotropic receptor NMDA type subunit 2B): ExTRI2; PMID 34703011
- HDAC10 (histone deacetylase 10): ExTRI2; PMID 26519528
- HDGF (heparin binding growth factor): ExTRI2; PMID 22006999
- IFNL3 (interferon lambda 3): ExTRI2; PMID 23615070
- INA (internexin neuronal intermediate filament protein alpha): ExTRI2; PMID 30081552
- ING2 (inhibitor of growth family member 2): ExTRI2; PMID 37459799
- ISOC2 (isochorismatase domain containing 2): ExTRI2; PMID 21898820
- JAK2 (Janus kinase 2): ExTRI2; PMID 29262601, 31067776
- KANSL1 (KAT8 regulatory NSL complex subunit 1): ExTRI2; PMID 33229045
- KCNH2 (potassium voltage-gated channel subfamily H member 2): ExTRI2; PMID 29355491
- KCNN1 (potassium calcium-activated channel subfamily N member 1): ExTRI2; PMID 34111326
- KLF9 (KLF transcription factor 9): ExTRI2; PMID 30348136
- MAP2K3 (mitogen-activated protein kinase kinase 3): ExTRI2; PMID 3738718
- MIR193B (microRNA 193b): ExTRI2; PMID 31225930
- MIR200C (microRNA 200c): ExTRI2; PMID 29155146
- MIR223 (microRNA 223): ExTRI2; PMID 24333181
- MIR26B (microRNA 26b): ExTRI2; PMID 33363465
- MIR30C1 (microRNA 30c-1): ExTRI2; PMID 31907648
- MIR325 (microRNA 325): ExTRI2; PMID 33638154
- MN1 (MN1 proto-oncogene, transcriptional regulator): ExTRI2; PMID 27531147
- MUC1 (mucin 1, cell surface associated): ExTRI2; PMID 31099456
- MYB (MYB proto-oncogene, transcription factor): ExTRI2; PMID 37082582, 22579713
- NCOR1 (nuclear receptor corepressor 1): ExTRI2; PMID 22286811
- NCOR2 (nuclear receptor corepressor 2): ExTRI2; PMID 22286811
- NDRG1 (N-myc downstream regulated 1): ExTRI2; PMID 31414267
- NFATC1 (nuclear factor of activated T cells 1): ExTRI2; PMID 21413932
- NKX3-2 (NK3 homeobox 2): ExTRI2; PMID 27312341
- OPRM1 (opioid receptor mu 1): ExTRI2; PMID 18950606
- PADI4 (peptidyl arginine deiminase 4): ExTRI2; PMID 20190809
- PER2 (period circadian regulator 2): ExTRI2; PMID 35934064
- PIK3CD (phosphatidylinositol-4,5-bisphosphate 3-kinase catalytic subunit delta): ExTRI2; PMID 9625467
- PLD1 (phospholipase D1): ExTRI2; PMID 32869317
- PPP1R1B (protein phosphatase 1 regulatory inhibitor subunit 1B): ExTRI2; PMID 24204683
- PTGDR2 (prostaglandin D2 receptor 2): ExTRI2; PMID 36725845
- RAD23B (RAD23 nucleotide excision repair protein B): ExTRI2; PMID 20308564
- RAPGEF5 (Rap guanine nucleotide exchange factor 5): ExTRI2; PMID 33596421
- RASSF1 (Ras association domain family member 1): ExTRI2; PMID 22863973
- RCBTB2 (RCC1 and BTB domain containing protein 2): ExTRI2; PMID 20568903
- S100P (S100 calcium binding protein P): ExTRI2; PMID 31099456
- SALL3 (spalt like transcription factor 3): ExTRI2; PMID 18332107
- SEMA3F (semaphorin 3F): ExTRI2; PMID 19385600
- SIGLEC7 (sialic acid binding Ig like lectin 7): ExTRI2; PMID 32027025
- SLC17A7 (solute carrier family 17 member 7): ExTRI2; PMID 36766715
- SMAD5 (SMAD family member 5): ExTRI2; PMID 32524326
- SMC3 (structural maintenance of chromosomes 3): ExTRI2; PMID 31099456
- SNCA (synuclein alpha): ExTRI2; PMID 30983962
- SOX4 (SRY-box transcription factor 4): ExTRI2; PMID 37939881
- SYNE1 (spectrin repeat containing nuclear envelope protein 1): ExTRI2; PMID 16132114
- TBX5 (T-box transcription factor 5): ExTRI2; PMID 35935618
- TFAM (transcription factor A, mitochondrial): ExTRI2; PMID 37473712
- TLR4 (toll like receptor 4): ExTRI2; PMID 35941971, 38229980
- TNFSF18 (TNF superfamily member 18): ExTRI2; PMID 36766715
- TNK2 (tyrosine kinase non receptor 2): ExTRI2; PMID 27576506
- TRIM29 (tripartite motif containing 29): ExTRI2; PMID 20947501
- TRIM63 (tripartite motif containing 63): ExTRI2; PMID 33519497
- UGT1A1 (UDP glucuronosyltransferase family 1 member A1): ExTRI2; PMID 23714156
